Ostn (MGI:MGI:2677164)
GO-CAM causal activity model. Organism: Mus musculus.

Annotated activities:
- Ostn acts causally upstream of or within regulation of bone mineralization [curator inference: PMID 14523025]
- Ostn acts causally upstream of or within negative regulation of D-glucose import across plasma membrane [direct assay: PMID 15044443]
- Ostn acts causally upstream of or within endochondral bone growth [direct assay: PMID 17951249]
- Ostn acts causally upstream of or within cell surface receptor signaling pathway [direct assay: PMID 17951249]
- Ostn acts causally upstream of or within hormone-mediated signaling pathway [direct assay: PMID 17951249]
- Ostn acts causally upstream of or within negative regulation of osteoblast differentiation [direct assay: PMID 14523025]
- Ostn has signaling receptor binding; input Npr3 [direct assay: PMID 17951249]
Other statements:
- Ostn (located in extracellular region (part of gastrocnemius muscle)) [direct assay: PMID 15044443]
- Ostn (located in extracellular region) [direct assay: PMID 14523025]